# AIP-2
KEGG compound C21241

Properties
* Sequence: Gly Val Asn Ala Cys Ser Ser Leu Phe (Thioester bridge: 5-9)
* Type: Peptide
* Organism: Staphylococcus aureus [SAV:SAV2037]

Pathways
* Two-component system (map02020)
* Quorum sensing (map02024)

Cross-references
* PubChem: 316933521
